Pathway figure: Effectively Improve the Astaxanthin Production by Combined Additives Regulating Different Metabolic Nodes in Phaffia rhodozyma
Paper: Effectively Improve the Astaxanthin Production by Combined Additives Regulating Different Metabolic Nodes in Phaffia rhodozyma . Zhipeng Li, et al. Front Bioeng Biotechnol. 2021;9:812309. PMC8801872, F2

Caption: The effect of single regulator on the metabolic pathway in P. rhodozyma MVP14. The black dashed lines frame the corresponding metabolic pathways described in black bold text. The red additives represent the promoters of this pathway or enzyme. Green additives represent inhibitors of this pathway or enzyme. Red numbers mean an increase in astaxanthin cell yield. Green numbers mean reduction of astaxanthin content. The arrow points to the pathway or site affected by the corresponding additive. HMP: hexose monophosphate pathway, EMP: Embden-Meyerhof-Parnas pathway, TCA: tricarboxylic acid cycle, MVA: mevalonate pathway, FAS: fatty acids pathway, 6PG: 6-phosphogluconate, FDP: fructose-1, 6-diphosphate, G3P: glucose-3-phosphate, IPP: isopentenyl pyrophosphate, FPP: farnesyl pyrophosphate.
